# acetyl-CoA acetyltransferase (Acetyl-CoA acetyltransferase, atoB, UniProt P76461)

Organism: Escherichia coli K-12
EC: 2.3.1.9
Copies in the complex: 4

## Reactions catalysed
Acetoacetyl-CoA => Coenzyme A + Acetyl-CoA